# ecm interaction adhesion gpcr
Organism: Homo sapiens
Source: ICELLNET, functional category of intercellular communication
Parent category: ligand

Members (1):
1. LAMA2